ZNF833P (Homo sapiens): relations recorded in Comparative Toxicogenomics Database

ZNF833P is affected by benzo[a]pyrene [PMID 27901495]; gold molecular entity [PMID 34973136]; paracetamol [PMID 22230336]; sodium arsenite [PMID 25879800]; valproic acid [PMID 29154799].